A drug

Properties
- Formula: AuS4O6. 3Na. 2H2O
- Exact mass: 525.8148
- Mol weight: 526.23

Efficacy
- Antirheumatic

Class
- Anti-inflammatory
- DG01985  Disease modifying anti-rheumatic drug (DMARD)
- DG01912  Gold preparations

This drug is Sodium aurothiosulfate (INN).
KEGG drug D08521
Also called: Gold sodium thiosulfate, dihydrate; Crytioro (TN)

Classification
- Anatomical Therapeutic Chemical (ATC) classification > M MUSCULO-SKELETAL SYSTEM > M01 ANTIINFLAMMATORY AND ANTIRHEUMATIC PRODUCTS > M01C SPECIFIC ANTIRHEUMATIC AGENTS > M01CB Gold preparations > M01CB02 Sodium aurotiosulfate
- Drug groups > Anti-inflammatory > DG01985  Disease modifying anti-rheumatic drug (DMARD) > DG01912  Gold preparations

Comment
- Gold preparation
- ATC code: M01CB02

Cross-references
- CAS: 10210-36-3
- PubChem: 96025206
